Reaction: H2O + Acephate <-> Acetamide + O,S-Dimethyl phosphorothioate (SABIO-RK)

Brevundimonas diminuta: aryldialkylphosphatase (EC 3.1.8.1).
  - Acephate + H2O => Acetamide + O,S-Dimethyl phosphorothioate; rate law Michaelis-Menten; recombinant; pH 9, 25 °C; Vmax 1.5 s^-1, Km(Acephate) 0.086 M
Brevundimonas diminuta: aryldialkylphosphatase (EC 3.1.8.1), opd (P0A434). Source: Augmented hydrolysis of diisopropyl fluorophosphate in engineered mutants of phosphotriesterase (PMID 9325279).
  - H2O + Acephate => O,S-Dimethyl phosphorothioate + Acetamide; cofactor Co2+
  - H2O + Acephate => Acetamide + O,S-Dimethyl phosphorothioate; cofactor Co2+
  - Acephate + H2O => Acetamide + O,S-Dimethyl phosphorothioate; cofactor Co2+
  - Acephate + H2O => O,S-Dimethyl phosphorothioate + Acetamide; cofactor Co2+
  values for wildtype, pH 9.0, 25.0 °C: Km(Acephate) 0.086 M
  values for mutant F132Y, pH 9.0, 25.0 °C: Km(Acephate) 0.12 M
  values for mutant F132H, pH 9.0, 25.0 °C: Km(Acephate) 0.44 M
  values for mutant F306Y, pH 9.0, 25.0 °C: Km(Acephate) 0.15 M
  values for mutant F306H, pH 9.0, 25.0 °C: Km(Acephate) 0.053 M
  values for mutant F306K, pH 9.0, 25.0 °C: Km(Acephate) 0.16 M
  values for mutant F306E, pH 9.0, 25.0 °C: Km(Acephate) 0.12 M
  values for mutant F132H/F306H, pH 9.0, 25.0 °C: Km(Acephate) 0.069 M
  values for mutant F132Y/F306Y, pH 9.0, 25.0 °C: Km(Acephate) 0.21 M
  values for mutant F132Y/F306H, pH 9.0, 25.0 °C: Km(Acephate) 0.077 M
  values for mutant F132H/F306Y, pH 9.0, 25.0 °C: Km(Acephate) 0.42 M